# (GlcNAc)4 (LFuc)2 (Man)3 (Asn)1
KEGG glycan G10919

Properties
Mass: 1591.5 (Asn)
Composition: (GlcNAc)4 (LFuc)2 (Man)3 (Asn)1

Cross-references
CCSD
GlyTouCan: G69912LP
JCGGDB: JCGG-STR029171
